N-glycan metabolism in Sus scrofa (Pig)

Class: Glycan metabolism

Member: Neutral alpha-glucosidase AB, gene GANAB, UniProt P79403, EC 3.2.1.207
  N(4)-(alpha-D-Glc-(1->3)-alpha-D-Man-(1->2)-alpha-D-Man-(1->2)-alpha-D-Man-(1->3)-[alpha-D-Man-(1->2)-alpha-D-Man-(1->3)-[alpha-D-Man-(1->2)-alpha-D-Man-(1->6)]-alpha-D-Man-(1->6)]-beta-D-Man-(1->4)-beta-D-GlcNAc-(1->4)-beta-D-GlcNAc)-L-asparaginyl-[protein] + H2O = N(4)-(alpha-D-Man-(1->2)-alpha-D-Man-(1->2)-alpha-D-Man-(1->3)-[alpha-D-Man-(1->2)-alpha-D-Man-(1->3)-[alpha-D-Man-(1->2)-alpha-D-Man-(1->6)]-alpha-D-Man-(1->6)]-beta-D-Man-(1->4)-beta-D-GlcNAc-(1->4)-beta-D-GlcNAc)-L-asparaginyl-[protein] (N-glucan mannose isomer 9A1,2,3B1,2,3) + beta-D-glucose [RHEA:56000]
  N(4)-(alpha-D-Glc-(1->3)-alpha-D-Glc-(1->3)-alpha-D-Man-(1->2)-alpha-D-Man-(1->2)-alpha-D-Man-(1->3)-[alpha-D-Man-(1->2)-alpha-D-Man-(1->3)-[alpha-D-Man-(1->2)-alpha-D-Man-(1->6)]-alpha-D-Man-(1->6)]-beta-D-Man-(1->4)-beta-D-GlcNAc-(1->4)-beta-D-GlcNAc)-L-asparaginyl-[protein] + H2O = N(4)-(alpha-D-Glc-(1->3)-alpha-D-Man-(1->2)-alpha-D-Man-(1->2)-alpha-D-Man-(1->3)-[alpha-D-Man-(1->2)-alpha-D-Man-(1->3)-[alpha-D-Man-(1->2)-alpha-D-Man-(1->6)]-alpha-D-Man-(1->6)]-beta-D-Man-(1->4)-beta-D-GlcNAc-(1->4)-beta-D-GlcNAc)-L-asparaginyl-[protein] + beta-D-glucose [RHEA:55996]
  Location: Endoplasmic reticulum. Golgi apparatus. Melanosome
  Evidence for the pathway: by similarity
